Diethylstilbestrol
Gymnogyps californianus, Comparative Toxicogenomics Database, MeSH D004054

Diethylstilbestrol results in increased expression of mRNA:
- ESR1, ESR2 (PMID 26372180)
